Schematic diagram of metabolism of lactate by bacteria possessing enzymes of the glycolysis/gluconeogenesis pathway and TCA cycle
Lactate Stimulation of Gonococcal Metabolism in Media Containing Glucose: Mechanism, Impact on Pathogenicity, and Wider Implications for Other Pathogens. Harry Smith, et al. Infect Immun. 2001 Nov;69(11):6565-6572. PMC100028, F1
